Pathway figure: Photosensitization of A2E triggers telomere dysfunction and accelerates retinal pigment epithelium senescence
Paper: Photosensitization of A2E triggers telomere dysfunction and accelerates retinal pigment epithelium senescence. Jing Wang, et al. Cell Death Dis. 2018 Feb;9(2):178. PMC5833825, F6
Possible Homo sapiens genes, matched automatically to the figure's text: RPE, IL1B, CXCR4

Caption: In our study, we showed that photosensitization of A2E (which is a byproduct of the visual cycle) accelerates RPE senescence by increasing DNA damage, especially telomere deprotection and deletion. Photosensitization of A2E changed the gene expression profile in RPE cells and significantly increased the expression of SASP genes through the NF-κB pathway. We conclude that photosensitization of A2E triggers SASP gene expression in RPE cells, which may affect the microenvironment of the retina and surrounding cells, contributing to age-related retina degeneration diseases, such as AMD
